Peptidoglycan biosynthesis (pathway)

ModelSEED model template for Gram-positive bacteria, version 7. Each reaction is followed by the functional roles that bring it into a model.

ATP + 2 D-Alanine => ADP + Phosphate + H+ + Ala-Ala (rxn00851; conditional)
  requires: D-alanine--D-alanine ligase (EC 6.3.2.4)
ATP + Ala-Ala + UDP-N-acetylmuramoyl-L-alanyl-D-glutamyl-L-lysine => ADP + Phosphate + H+ + UDP-N-acetylmuramoyl-L-alanyl-D-glutamyl-L-lysyl-D-alanyl-D-alanine (rxn03140; conditional)
ATP + L-Lysine + UDP-N-acetylmuramoyl-L-alanyl-D-glutamate => ADP + Phosphate + H+ + UDP-N-acetylmuramoyl-L-alanyl-D-glutamyl-L-lysine (rxn02009; conditional)
  requires: UDP-N-acetylmuramoy-dipeptide--L-lysine ligase (EC 6.3.2.7)
ATP + L-Lysine + UDP-N-acetylmuramoyl-L-alanyl-D-glutamate => ADP + Phosphate + H+ + UDP-N-acetylmuramoyl-L-alanyl-gamma-D-glutamyl-L-lysine (rxn02010; gapfilling)
ATP + Ala-Ala + UDP-N-acetylmuramoyl-L-alanyl-gamma-D-glutamyl-L-lysine => ADP + Phosphate + H+ + UDPMurAc(oyl-L-Ala-D-gamma-Glu-L-Lys-D-Ala-D-Ala) (rxn03141; gapfilling)
  requires: UDP-N-acetylmuramoyl-tripeptide--D-alanyl-D-alanine ligase (EC 6.3.2.10)
Undecaprenylphosphate + UDPMurAc(oyl-L-Ala-D-gamma-Glu-L-Lys-D-Ala-D-Ala) <=> UMP + MurAc(oyl-L-Ala-D-gamma-Glu-L-Lys-D-Ala-D-Ala)-diphospho- undecaprenol (rxn03903; conditional)
  requires: Phospho-N-acetylmuramoyl-pentapeptide-transferase (EC 2.7.8.13)
UDP-N-acetylglucosamine + MurAc(oyl-L-Ala-D-gamma-Glu-L-Lys-D-Ala-D-Ala)-diphospho- undecaprenol <=> UDP + Undecaprenyl-diphospho-N-acetylmuramoyl-(N-acetylglucosamine)-L-alanyl-gamma-D-glutamyl-L-lysyl-D-alanyl-D-alanine (rxn03933; conditional)
  requires: UDP-N-acetylglucosamine--N-acetylmuramyl-(pentapeptide) pyrophosphoryl-undecaprenol N-acetylglucosamine transferase (EC 2.4.1.227)
ATP + NH3 + Undecaprenyl-diphospho-N-acetylmuramoyl-(N-acetylglucosamine)-L-alanyl-gamma-D-glutamyl-L-lysyl-D-alanyl-D-alanine => ADP + Phosphate + H+ + Undecaprenyl-diphospho-N-acetylmuramoyl-(N-acetylglucosamine)-L-alanyl-D-isoglutaminyl-L-lysyl-D-alanyl-D-alanine (rxn03407; conditional)
  requires: Glutamine synthetase type I (EC 6.3.1.2)
ATP + Undecaprenol => ADP + H+ + Undecaprenylphosphate (rxn03900; conditional)
Undecaprenylphosphate + UDP-N-acetylmuramoyl-L-alanyl-D-glutamyl-6-carboxy-L-lysyl-D-alanyl- D-alanine <=> UMP + Undecaprenyl-diphospho-N-acetylmuramoyl-L-alanyl-D-glutamyl-meso-2-6-diaminopimeloyl-D-alanyl-D-alanine (rxn03904; conditional)
  requires: Phospho-N-acetylmuramoyl-pentapeptide-transferase (EC 2.7.8.13)
UDP-N-acetylglucosamine + Undecaprenyl-diphospho-N-acetylmuramoyl-L-alanyl-D-glutamyl-meso-2-6-diaminopimeloyl-D-alanyl-D-alanine <=> UDP + Undecaprenyl-diphospho-N-acetylmuramoyl--N-acetylglucosamine-L-ala-D-glu-meso-2-6-diaminopimeloyl-D-ala-D-ala (rxn03408; conditional)
  requires: UDP-N-acetylglucosamine--N-acetylmuramyl-(pentapeptide) pyrophosphoryl-undecaprenol N-acetylglucosamine transferase (EC 2.4.1.227)
H2O + Bactoprenyl diphosphate => Phosphate + 2 H+ + Undecaprenylphosphate (rxn03901; conditional)
  requires: Undecaprenyl-diphosphatase (EC 3.6.1.27)